A compound

Properties:
* Formula: C27H42O6
* Exact mass: 462.2981
* Mol weight: 462.62

Reactions:
* Ecdysone + Oxygen <=> this compound + Hydrogen peroxide (R02373, EC 1.1.3.16)
* 3-Dehydro-2-deoxyecdysone <=> this compound (R08139, EC 1.14.-.-)
* this compound + NADH + H+ <=> 3-Epiecdysone + NAD+ (R08140, EC 1.1.1.-)
* this compound + NADH + H+ <=> Ecdysone + NAD+ (R08141, EC 1.1.1.-)

Pathways:
* Insect hormone biosynthesis (map00981)

Classification:
* Lipids > ST  Sterol lipids > ST01 Sterols > ST0101 Cholesterol and derivatives

Name of this compound: 3-Dehydroecdysone
KEGG compound C02513
Also called: (2beta,5beta,22R)-2,14,22,25-Tetrahydroxycholest-7-ene-3,6-dione

Cross-references:
* CAS: 39750-00-0
* PubChem: 5523
* ChEBI: 17058 182760
* LIPIDMAPS: LMST01010172
* J-GLOBAL: J576.787C
